Ortholog: MbtH protein
KEGG ortholog K05375
Symbol: mbtH, nocI

[Reactions catalysed]
5 ATP + 3 L-4-Hydroxyphenylglycine + L-Arginine + L-Serine + H2O <=> 5 AMP + 5 Diphosphate + Nocardicin G + L-4-Hydroxyphenylglycyl-L-arginine (R10880)

[Pathways]
Monobactam biosynthesis (map00261)
Metabolic pathways (map01100)
Biosynthesis of secondary metabolites (map01110)

[Modules]
Nocardicin A biosynthesis, L-pHPG + arginine + serine => nocardicin A (M00736)

[Functional classification]
KEGG Orthology (KO) > Brite Hierarchies > Protein families: metabolism > Polyketide biosynthesis proteins
Polyketide biosynthesis proteins > Nonribosomal peptide synthetase (NRPS) > Linear NRPS > Nocardicin synthetase

[Genes in model organisms]
Bacillus subtilis subsp. subtilis 168: ybdZ
Mycobacterium tuberculosis H37Rv: Rv2377c
Pseudomonas aeruginosa PAO1: PA2412

[Cross-references]
COG: COG3251

[References]
Davidsen JM et al. Non-ribosomal propeptide precursor in nocardicin A biosynthesis predicted from adenylation domain specificity dependent on the MbtH family protein NocI. J Am Chem Soc 135:1749-59 (2013) doi:10.1021/ja307710d
Gunsior M et al. The biosynthetic gene cluster for a monocyclic beta-lactam antibiotic, nocardicin A. Chem Biol 11:927-38 (2004) doi:10.1016/j.chembiol.2004.04.012
